fzd5 (ZFIN:ZDB-GENE-990415-218)
Organism: Danio rerio
Type: Gene Ontology causal activity model

Annotated activities:
- fzd5 has Wnt receptor activity [mutant phenotype: PMID 12676325]
- fzd5 acts causally upstream of or within swim bladder development [mutant phenotype: PMID 21771809]
- fzd5 acts causally upstream of or within Wnt signaling pathway [mutant phenotype: PMID 12676325]
- fzd5 acts causally upstream of or within camera-type eye development [mutant phenotype: PMID 26908622]
- fzd5 acts causally upstream of or within non-canonical Wnt signaling pathway [genetic interaction: PMID 15996547]
- fzd5 acts causally upstream of or within liver development [genetic interaction: PMID 21771809]
- fzd5 acts causally upstream of or within negative regulation of canonical Wnt signaling pathway [mutant phenotype: PMID 15996547]